Regulated entity: USF2
Type: protein
Organism: Homo sapiens
Identifier: Q15853
Protein name: Upstream stimulatory factor 2

Curated causal relations that act on it:
- GTF2I (General transcription factor II-I) up-regulates the activity of USF2 by binding.
  Evidence (PMID 21282467; Homo sapiens): TFII-I has been shown to interact with USF and to associate with either E-box elements or initiator sequences to activate gene transcription
- GSK3B (Glycogen synthase kinase-3 beta) up-regulates the activity of USF2 by phosphorylation at Thr230 (PKIDGTRtPRDERRR), Ser155 (NPFSNGGsPAAEAVS).
  Evidence (PMID 25238393; Homo sapiens): Although no study has yet correlated the activity of GSK3beta with the activity of USF2 in a certain tumor setting, the findings of the present study would favor the tumor promoting aspects of GSK3beta and USF2 since GSK3beta activated USF2 enhanced cell migration which may be important in terms of tumor cell metastasis. Together, these data show that there are two residues within USF2, namely S155 and T230, which can be phosphorylated by GSK3beta.
  Evidence (PMID 25238393; Homo sapiens): Although no study has yet correlated the activity of GSK3beta with the activity of USF2 in a certain tumor setting, the findings of the present study would favor the tumor promoting aspects of GSK3beta and USF2 since GSK3beta activated USF2 enhanced cell migration which may be important in terms of tumor cell metastasis. First, it was found that GSK3beta phosphorylates USF2 at S155 and T230.